Automatic matches of the figure's words to Homo sapiens gene names (unchecked): PPIA, IL18, NLRP3, PYCARD, CASP1, CASP2, CASP8, CASP9, CASP14, CASP12, CASP3, CASP4, CASP5, CASP6, CASP7, CASP10, NFKB1, NFKB2, REL, RELA, RELB, BSG, IL1B

Caption: Molecular mechanisms by which CypA and CD147 contribute to NASH progression. Under MCD diet feeding, damaged hepatocytes release CypA, and CD147 expression is enhanced. The formation of the CypA/CD147 complex results in an inflammatory response through the NF-κB/NLRP3 signaling pathway.
Paper: Deficiency of CD147 Attenuated Non-alcoholic Steatohepatitis Progression in an NLRP3-Dependent Manner. Tian Zhang, et al. Front Cell Dev Biol. 2020;8:784. PMC7438480, F7
Pathway figure: Molecular mechanisms by which CypA and CD147 contribute to NASH progression
